Organism: Homo sapiens

Receptors in cell-cell communication lists:
- ATP1A1 (Sodium/potassium-transporting ATPase subunit alpha-1): listed by MetaLinksDB; metabolite inhibition; score 800

Ligand: Deslanoside